Pathway figure: Interplay between G-Protein Coupled Receptors (GPCR) signaling regulated by melatonin and GPCR signaling regulating YAP/TAZ
Paper: Melatonin and Hippo Pathway: Is There Existing Cross-Talk?. Federica Lo Sardo, et al. Int J Mol Sci. 2017 Sep;18(9):1913. PMC5618562, Figure 2
Possible Homo sapiens genes, matched automatically to the figure's text: RHO, LATS1, AR, TBX5, CTNNB1

Caption: Interplay between G-Protein Coupled Receptors (GPCR) signaling regulated by melatonin and GPCR signaling regulating YAP/TAZ. MT1 binding by melatonin (MLT) induces activation of associated Gαq and Gαs that leads to the accumulation of intracellular cAMP that in turn activates Protein Kinase A (PKA) and PKC. These in turn inhibit NF-κB transcriptional activity on its target promoters, including TAZ promoter. In Androgen Receptor (AR) positive cells, PKA and PKC inhibit the androgen response on AR responsive genes. In parallel, glucagon, epinephrine, and dobutamine signal through Gαs, inducing increased intracellular cAMP and activation of PKA. This in turn inhibits the RhoGTPase RhoA and activates LATS1/2 kinases, resulting in phosphorylation of YAP/TAZ, their cytoplasmic sequestration by 14-3-3 protein, their degradation mediated by βTrCP, and the impairment of their nuclear activity on pro-proliferative, pro-metastatic, and anti-apoptotic genes. ↑ indicates an increase in protein levels or activity; ↓ indicates a decrease in protein levels or activity.
